EC 4.1.2.13: fructose-bisphosphate aldolase (BRENDA) (part 4 of 9)
Reaction: D-fructose 1,6-bisphosphate = glycerone phosphate + D-glyceraldehyde 3-phosphate

Schoevaart, R.; Van Rantwijk, F.; Sheldon, R.A. Class I fructose-1,6-bisphosphate aldolases as catalysts for asymmetric aldol reactions (1999), Tetrahedron, 10, 705-711.
Organisms: Staphylococcus carnosus
Natural substrates and products: D-fructose 1,6-bisphosphate <=> glycerone phosphate + D-glyceraldehyde 3-phosphate
Substrates and products: propanal + dihydroxyacetone phosphate -> ?
Specific activity: 12.2 µmol/min/mg (synthesis D-glyceraldehyde-3-phosphate + dihydroxyacetone phosphate); 12.2 µmol/min/mg (synthesis propanal + dihydroxyacetone phosphate); 26.7 µmol/min/mg (splitting of fructose 1,6-bisphosphate)

Esposito, G.; Vitagliano, L.; Costanzo, P.; Borrelli, L.; Barone, R.; Pavone, L.; Izzo, P.; Zagari, A.; Salvatore, F. Human aldolase A natural mutants: relationship between flexibility of the C-terminal region and enzyme function (2004), Biochem. J., 380, 51-56.
Organisms: Homo sapiens
Protein: ALDOA (P04075)
Substrates and products: D-fructose 1,6-bisphosphate -> glycerone phosphate + D-glyceraldehyde 3-phosphate
KM: 0.0519 mM for D-fructose 1,6-bisphosphate (wild-type enzyme); 0.0566 mM for D-fructose 1,6-bisphosphate (mutant enzyme G346S); 0.105 mM for D-fructose 1,6-bisphosphate (mutant enzyme E206K)
kcat: 4.7 s-1 for D-fructose 1,6-bisphosphate (mutant enzyme G346S); 10.7 s-1 for D-fructose 1,6-bisphosphate (mutant enzyme E206K); 16.7 s-1 for D-fructose 1,6-bisphosphate (wild-type enzyme)
Specific activity: 6.1 µmol/min/mg (mutant enzyme G346S); 15.7 µmol/min/mg (mutant enzyme E206K); 22.3 µmol/min/mg (wild-type enzyme)
Variants: E206K (mutant has a KM-value 2fold higher than that of both the Gly346S mutant and the wild-type enzyme, and a turnover-number value 40% less than the wild-type); G346S (mutant enzyme has the same KM-value as the wild-type enzyme, but a 4fold lower turnover-number)
Molecular weight: 170000 Da (gel filtration)
Thermal stability: 48 °C (melting temperature of mutant E206K); 54 °C (melting temperature of wild-type enzyme is 54.4°C); 55 °C (melting temperature of mutant enzyme G346S is 54.8°C)
Storage: -20°C, 50% v/v glycerol/20 mM TrisHCl, stable for at least 1 month; 4°C, 20 mM Tris/HCl, pH 7.4, stable for at least 2 weeks
Cloning: wild-type enzyme and mutant enzymes G346S and E206K, expression in Escherichia coli
Purification: recombinant wild-type and mutant enzymes G346S and E206K

Lorentzen, E.; Siebers, B.; Hensel, R.; Pohl, E. Structure, function and evolution of the Archaeal class I fructose-1,6-bisphosphate aldolase (2004), Biochem. Soc. Trans., 32, 259-263.
Organisms: Thermoproteus tenax
Substrates and products: D-fructose 1,6-bisphosphate <=> glycerone phosphate + D-glyceraldehyde 3-phosphate (enzyme uses a Schiff-base mechanism)
Crystal structure: the crystal structure of the archaeal FBPA revealed that the protein fold is that of a parallel (betaalpha)8 barrel
Names used: Tt-FBPA

Lorentzen, E.; Siebers, B.; Hensel, R.; Pohl, E. Mechanism of the Schiff base forming fructose-1,6-bisphosphate aldolase: structural analysis of reaction intermediates (2005), Biochemistry, 44, 4222-4229.
Organisms: Thermoproteus tenax
Protein: fba (P58315)
Variants: Y146F (catalytically deficient mutant)
Crystal structure: crystal structures of Y146F covalently bound to the carbinolamine intermediate of the substrate fructose 1,6-bisphosphate and noncovalently bound to the cyclic form of the substrate. The structures are determined at a resolution of 1.9 A and refined to crystallographic R factors of 0.148 and 0.149, respectively. The crystal structure of the W144E/Y146F double-mutant substrate complex represents the first example where the cyclic form of beta-fructose 1,6-bisphosphate is noncovalently bound to FBPA I
Names used: FBPA I; fructose-1,6-bisphosphate aldolase

Dax, C.; Coincon, M.; Sygusch, J.; Blonski, C. Hydroxynaphthaldehyde phosphate derivatives as potent covalent Schiff base inhibitors of fructose-1,6-bisphosphate aldolase (2005), Biochemistry, 44, 5430-5443.
Organisms: Oryctolagus cuniculus
Protein: ALDOA (P00883)
Substrates and products: D-fructose 1,6-bisphosphate -> glycerone phosphate + D-glyceraldehyde 3-phosphate
Inhibitors (-): 1-hydroxy-2-naphthaldehyde 6-phosphate (slow-binding); naphthyl 2,6-bisphosphate (competitive)
Ki: 0.00028 mM for naphthyl 2,6-bisphosphate (wild-type enzyme); 0.013 mM for naphthyl 2,6-bisphosphate (mutant enzyme K107M); 0.125 mM for 1-hydroxy-2-naphthaldehyde 6-phosphate (wild-type enzyme)
KM: 0.013 mM for D-fructose 1,6-bisphosphate (wild-type enzyme); 0.15 mM for D-fructose 1,6-bisphosphate (mutant enzyme K107M)
Source tissue: muscle
Variants: K107M (46fold increase in Ki-value for naphthyl 2,6-bisphosphate, 11.5fold increase in KM-value for D-fructose 1,6-diphosphate. The structure of the enzyme is isomorphous with respect to wild-type enzyme); K146M (decrease in rate of complex formation between enzyme and inhibitor 1-hydroxy-2-naphthaldehyde 6-phosphate, but no change in ability to form the complex); S271 (mutation decreases by 1 order of magnitude the affinity of 1-hydroxy-2-naphthaldehyde 6-phosphate for the aldolase active site but does not modify its ability to catalyze Schiff base formation)

Gavalda, S.; Braga, R.; Dax, C.; Vigroux, A.; Blonski, C. N-Sulfonyl hydroxamate derivatives as inhibitors of class II fructose-1,6-diphosphate aldolase (2005), Bioorg. Med. Chem., 15, 5375-5377.
Organisms: Escherichia coli, Oryctolagus cuniculus
Substrates and products: D-fructose 1,6-bisphosphate -> glycerone phosphate + D-glyceraldehyde 3-phosphate [Escherichia coli, Oryctolagus cuniculus]
Inhibitors (-): 2-oxo-2-[(phenylsulfonyl)amino]ethyl phosphate [Escherichia coli]; 2-[(methylsulfonyl)amino]-2-oxoethyl phosphate [Escherichia coli]; phosphoglycolo hydroxamic acid (PGH, i.e. 2-(hydroxyamino)-2-oxoethyl phosphate) [Escherichia coli, Oryctolagus cuniculus]
Ki: 0.00001 mM for phosphoglycolo hydroxamic acid [Escherichia coli]; 0.001 mM for phosphoglycolo hydroxamic acid [Oryctolagus cuniculus]; 0.1 mM for 2-oxo-2-[(phenylsulfonyl)amino]ethyl phosphate [Escherichia coli]; 0.35 mM for 2-[(methylsulfonyl)amino]-2-oxoethyl phosphate [Escherichia coli]
KM: 0.01 mM for D-fructose 1,6-bisphosphate [Oryctolagus cuniculus]; 0.3 mM for D-fructose 1,6-bisphosphate [Escherichia coli]

Fonvielle, M.; Weber, P.; Dabkowska, K.; Therisod, M. New highly selective inhibitors of class II fructose-1,6-bisphosphate aldolases (2004), Bioorg. Med. Chem. Lett., 14, 2923-2926.
Organisms: Bacillus subtilis, Oryctolagus cuniculus, Saccharomyces cerevisiae
Substrates and products: D-fructose 1,6-bisphosphate -> glycerone phosphate + D-glyceraldehyde 3-phosphate [Bacillus subtilis, Saccharomyces cerevisiae, Oryctolagus cuniculus]
Inhibitors (-): 2-[(trihydroxyphosphoranyl)oxy]acetohydrazide [Bacillus subtilis, Oryctolagus cuniculus]; N'-hydroxy-2-[(trihydroxyphosphoranyl)oxy]ethanimidamide [Bacillus subtilis]; N-hydroxy-2-[(trihydroxyphosphoranyl)oxy]acetamide [Oryctolagus cuniculus]; phosphoglycolo hydroxamic acid (PGH, i.e. 2-(hydroxyamino)-2-oxoethyl phosphate) [Saccharomyces cerevisiae]; phosphoglycolo-amidoxime (PGA, i.e. 2-amino-2-(hydroxyimino)ethyl phosphate) [Saccharomyces cerevisiae]; phosphoglycolo-hydrazide (PGHz, i.e. 2-hydrazino-2-oxoethyl phosphate) [Saccharomyces cerevisiae]
Ki: 0.00001 mM for phosphoglycolo hydroxamic acid [Saccharomyces cerevisiae]; 0.00034 mM for phosphoglycolo-hydrazide [Saccharomyces cerevisiae]; 0.00067 mM for 2-[(trihydroxyphosphoranyl)oxy]acetohydrazide [Bacillus subtilis]; 0.001 mM for N-hydroxy-2-[(trihydroxyphosphoranyl)oxy]acetamide [Oryctolagus cuniculus]; 0.0023 mM for phosphoglycolo-amidoxime [Saccharomyces cerevisiae]; 0.0033 mM for N'-hydroxy-2-[(trihydroxyphosphoranyl)oxy]ethanimidamide [Bacillus subtilis]; 0.37 mM for 2-[(trihydroxyphosphoranyl)oxy]acetohydrazide [Oryctolagus cuniculus]
KM: 0.055 mM for D-fructose 1,6-bisphosphate [Saccharomyces cerevisiae]; 2 mM for D-fructose 1,6-bisphosphate [Bacillus subtilis, Oryctolagus cuniculus]

Dziewulska-Szwajkowska, D.; Zmojdzian, M.; Dobryszycki, P.; Kochman, M.; Dzugaj, A. The interaction of FBPase with aldolase: a kinetic and fluorescence investigation on chicken muscle enzymes (2004), Comp. Biochem. Physiol. B, 137, 115-129.
Organisms: Gallus gallus
Protein: domesticus
Substrates and products: D-fructose 1,6-bisphosphate -> glycerone phosphate + D-glyceraldehyde 3-phosphate
Metals and ions: Mg2+ (required)
Inhibitors (-): AMP (strong allosteric inhibition. I0.5: 0.00023 mM)
kcat: 45.9 s-1 for D-fructose 1,6-bisphosphate
Source tissue: muscle
pH optimum: 7.5
pH range: 6.8-8.8 (pH 6.8: about 45% of maximal activity, pH 8.8: about 25% of maximal activity)

Kroth, P.G.; Schroers, Y.; Kilian, O. The peculiar distribution of class I and class II aldolases in diatoms and in red algae (2005), Curr. Genet., 48, 389-400.
Organisms: Phaeodactylum tricornutum, Thalassiosira pseudonana, Trieres chinensis
Metals and ions: Mg2+ (restores activity after inhibition with EDTA) [Trieres chinensis]; Mn2+ (restores activity after inhibition with EDTA) [Trieres chinensis]
Inhibitors (-): EDTA [Trieres chinensis]
Localisation: plastid stroma [Trieres chinensis]
pH optimum: 7.5 [Phaeodactylum tricornutum, Trieres chinensis, Thalassiosira pseudonana]
pH range: 6.7-8.5 (pH 6.7: 50% of maximal activity, pH 8.5: about 50% of maximal activity) [Trieres chinensis]

Mamczur, P.; Rakus, D.; Gizak, A.; Dus, D.; Dzugaj, A. The effect of calcium ions on subcellular localization of aldolase-FBPase complex in skeletal muscle (2005), FEBS Lett., 579, 1607-1612.
Organisms: Oryctolagus cuniculus
Metals and ions: FBPasealdolase complex is located on a actinin of the Z-line. The stability of the complex is regulated by calcium ions. Elevated calcium concentration decreases association constant of FBPasealdolase and FBPase-alpha-actinin complex, causes fast dissociation of FBPase from the Z-line and slow accumulation of aldolase within the I-band and M-line. Release of Ca2+ during muscle contraction might result, simultaneously, in the inhibition of glyconeogenesis and in the acceleration of glycolysis
Localisation: FBPasealdolase complex is located on an actinin of the Z-line. The stability of the complex is regulated by calcium ions. Elevated calcium concentration decreases association constant of FBPasealdolase and FBPase-alpha-actinin complex, causes fast dissociation of FBPase from the Z-line and slow accumulation of aldolase within the I-band and M-line. Release of Ca2+ during muscle contraction might result, simultaneously, in the inhibition of glyconeogenesis and in the acceleration of glycolysis
Source tissue: skeletal muscle

Banerjee, P.C.; Vanags, R.I.; Chakrabarty, A.M.; Maitra, P.K. Fructose 1,6-bisphosphate aldolase activity is essential for synthesis of alginate from glucose by Pseudomonas aeruginosa (1985), J. Bacteriol., 161, 458-460.
Organisms: Pseudomonas aeruginosa
Natural substrates and products: enzyme is essential for synthesis of alginate from glucose

Elshafei, A.M.; Elsayed, M.A.; Abdel-Fatah, O.M.; Ali, N.H.; Mohamed, L.A. Some properties of two aldolases in extracts of Aspergillus oryzae (2005), J. Basic Microbiol., 45, 31-40.
Organisms: Aspergillus oryzae
Protein: strain NRRL 3435, strain NRRL 447, strain NRRL 480 and strain NRRL 3484
Inhibitors (-): 2-mercaptoethanol (5 mM, 19% loss of activity); CaCl2; CoSO4; CuSO4; FeSO4; iodoacetate (10 mM, 28% loss of activity); MgCl2; MnCl2; EDTA has no effect; ZnSO4
Source tissue: culture medium
pH optimum: 8.5
pH range: 8-9 (pH 8.0: about 60% of maximal activity, pH 9.0: about 10% of maximal activity)
Temperature optimum: 45 °C
Temperature range: 30-55 °C (30°C: about 65% of maximal activity, 55°C: about 40% of maximal activity)
Thermal stability: 45 °C (stable for 60 min); 50 °C (30 min, complete loss of activity); 60 °C (5 min, complete loss of activity)
Stability: high degree of stability towards frequent freezing and thawing
Names used: FDP aldolase

Izard, T.; Sygusch, J. Induced fit movements and metal cofactor selectivity of class II aldolases: structure of Thermus aquaticus fructose-1,6-bisphosphate aldolase (2004), J. Biol. Chem., 279, 11825-11833.
Organisms: Thermus aquaticus
Metals and ions: Co2+ (the quaternary structure reveals a tetramer composed of two dimers related by a 2-fold axis. Taq FBP aldolase subunits exhibit two distinct conformational states corresponding to loop regions that are in either open or closed position with respect to the active site. Loop closure remodels the disposition of chelating active site histidine residues. In subunits corresponding to the open conformation, the metal cofactor, Co2+, is sequestered in the active site, whereas for subunits in the closed conformation, the metal cation exchanges between two mutually exclusive binding loci, corresponding to a site at the active site surface and an interior site vicinal to the metal-binding site in the open conformation)

St-Jean, M.; Lafrance-Vanasse, J.; Liotard, B.; Sygusch, J. High resolution reaction intermediates of rabbit muscle fructose-1,6-bisphosphate aldolase: substrate cleavage and induced fit (2005), J. Biol. Chem., 280, 27262-27270.
Organisms: Oryctolagus cuniculus
Protein: ALDOA (P00883)
Inhibitors (-): mannitol-1,6-bis(phosphate) (competitive)
Source tissue: muscle
Crystal structure: recombinant enzyme, vapour diffusion method. Crystal structures are determined to 1.8 Å resolution of fructose-1,6-bis(phosphate) aldolase trapped in complex with its substrate and a competitive inhibitor, mannitol-1,6-bis(phosphate). The enzyme substrate complex corresponds to the postulated Schiff base intermediate and has reaction geometry consistent with incipient C3-C4 bond cleavage catalyzed by Glu187, which is adjacent to the Schiff base-forming Lys229

Yanez, A.J.; Ludwig, H.C.; Bertinat, R.; Spichiger, C.; Gatica, R.; Berlien, G.; Leon, O.; Brito, M.; Concha, II; Slebe, J.C. Different involvement for aldolase isoenzymes in kidney glucose metabolism: aldolase B but not aldolase A colocalizes and forms a complex with FBPase (2005), J. Cell. Physiol., 202, 743-753.
Organisms: Rattus norvegicus
Natural substrates and products: aldolase A specifically participates in glycolysis; aldolase B specifically participates in gluconeogenic pathway
Substrates and products: Glycerone phosphate + D-glyceraldehyde 3-phosphate <=> D-Fructose 1,6-bisphosphate
Localisation: cytoplasm
Source tissue: kidney (aldolase A is localized in limb and collecting ducts of the medulla and in the distal tubules and glomerula of the cortex); kidney (aldolase B is localized in proximal cells)
Names used: aldolase A; aldolase B

Koeck, T.; Levison, B.; Hazen, S.L.; Crabb, J.W.; Stuehr, D.J.; Aulak, K.S. Tyrosine nitration impairs mammalian aldolase A activity (2004), Mol. Cell. Proteomics, 3, 548-557.
Organisms: Oryctolagus cuniculus
Protein: ALDOA (P00883)
Substrates and products: D-fructose 1,6-bisphosphate -> glycerone phosphate + D-glyceraldehyde 3-phosphate
Inhibitors (-): peroxynitrite (decrease of Vmax and KM for fructose-1,6-bisphosphate after incubation with peroxynitrite. Tyrosine residues in the carboxyl-terminal region of the aldolase are major targets of nitration. Tyrosine nitration of aldolase A can contribute to an impaired cellular glycolytic activity)
KM: 0.1613 mM for D-fructose 1,6-bisphosphate
Source tissue: muscle
Names used: aldolase A

Lal, A.; Plaxton, W.C.; Kayastha, A.M. Purification and characterization of an allosteric fructose-1,6-bisphosphate aldolase from germinating mung beans (Vigna radiata) (2005), Phytochemistry, 66, 968-974.
Organisms: Vigna radiata
Substrates and products: D-fructose 1,6-bisphosphate -> glycerone phosphate + D-glyceraldehyde 3-phosphate; sedoheptulose 1,7-bisphosphate -> glycerone phosphate + D-erythrose 4-phosphate; sedoheptulose 7-phosphate <=> ?
Metals and ions: Mg2+ has no effect
Inhibitors (-): ADP (competitive); AMP (competitive); ATP; EDTA has no effect; ribose 5-phosphate (competitive)
Ki: 2.2 mM for ribose 5-phosphate (pH 7.5, 30°C); 3.1 mM for ADP (pH 7.5, 30°C); 7.5 mM for AMP (pH 7.5, 30°C)
KM: 0.0167 mM for D-fructose 1,6-bisphosphate (pH 7.5, 30°C); 0.0167 mM for sedoheptulose 7-phosphate (pH 7.5, 30°C)
kcat: 33.3 s-1 for sedoheptulose 7-phosphate (pH 7.5, 30°C); 40 s-1 for D-fructose 1,6-bisphosphate (pH 7.5, 30°C)
Specific activity: 15.1 µmol/min/mg
Localisation: cytosol
Source tissue: seed (germinated)
Subunits: x * 40000, SDS-PAGE
Molecular weight: 40000 Da (x * 40000, SDS-PAGE); 160000 Da (gel filtration)
pH optimum: 7.5

Konishi, H.; Yamane, H.; Maeshima, M.; Komatsu, S. Characterization of fructose-bisphosphate aldolase regulated by gibberellin in roots of rice seedling (2004), Plant Mol. Biol., 56, 839-848.
Organisms: Oryza sativa
Protein: L. cv. Nipponbare
Natural substrates and products: the enzyme is regulated by gibberellin in roots of rice seedlings. The enzyme may regulate the vacuolar H+-ATPase mediated control of cell elongation that determines root length
Source tissue: root (of seedling, especially in the apical region. Aldolase physically associates with vacuolar H+-ATPase in roots); seedling (root)
pH optimum: 7.5

Hao, J.; Berry, A. A thermostable variant of fructose bisphosphate aldolase constructed by directed evolution also shows increased stability in organic solvents (2004), Protein Eng. Des. Sel., 17, 689-697.
Organisms: Edwardsiella ictaluri, Escherichia coli
Protein: fbaA (P0AB71) [Escherichia coli]
Substrates and products: D-fructose 1,6-bisphosphate -> glycerone phosphate + D-glyceraldehyde 3-phosphate [Edwardsiella ictaluri, Escherichia coli]
KM: 0.14 mM for D-fructose 1,6-bisphosphate (30°C) [Escherichia coli]; 0.15 mM for D-fructose 1,6-bisphosphate (30°C) [Edwardsiella ictaluri]
kcat: 13 s-1 for D-fructose 1,6-bisphosphate (30°C) [Edwardsiella ictaluri]; 14.2 s-1 for D-fructose 1,6-bisphosphate (30°C) [Escherichia coli]
Variants: isolation of thermostable variants of the class II fructose bisphosphate aldolase following four rounds of directed evolution using DNA shuffling of the fda gene. The variants show increased thermostability with no loss of catalytic function at room temperature [Edwardsiella ictaluri, Escherichia coli]
Subunits: dimer (2 * 39026, electrospray ionization mass spectrometry) [Edwardsiella ictaluri]
Molecular weight: 39026 Da (2 * 39026, electrospray ionization mass spectrometry) [Edwardsiella ictaluri]; 77760 Da (analytical ultracentrifugation) [Edwardsiella ictaluri]
Thermal stability: 50 °C (50% loss of activity after incubation for 10 min at 49.5°C) [Edwardsiella ictaluri]; 51 °C (50% loss of activity after incubation for 10 min at 50.5°C) [Escherichia coli]
Names used: FBP-aldolase [Edwardsiella ictaluri, Escherichia coli]

Ramsaywak, P.C.; Labbe, G.; Siemann, S.; Dmitrienko, G.I.; Guillemette, J.G. Molecular cloning, expression, purification, and characterization of fructose 1,6-bisphosphate aldolase from Mycobacterium tuberculosis--a novel class II A tetramer (2004), Protein Expr. Purif., 37, 220-228.
Organisms: Mycobacterium tuberculosis, Mycobacterium tuberculosis H37Rv
Protein: fba (P9WQA3) (H37Rv) [Mycobacterium tuberculosis, Mycobacterium tuberculosis H37Rv]
Substrates and products: D-fructose 1,6-bisphosphate -> glycerone phosphate + D-glyceraldehyde 3-phosphate [Mycobacterium tuberculosis, Mycobacterium tuberculosis H37Rv]
Metals and ions: Zn2+ (the native recombinant enzyme is zinc-dependent, contains 0.5 Zn2+ per monomer) [Mycobacterium tuberculosis]
Inhibitors (-): EDTA (1 mM, completely abolishes activity) [Mycobacterium tuberculosis]
KM: 0.02 mM for D-fructose 1,6-bisphosphate (pH 7.3, 28°C) [Mycobacterium tuberculosis]
kcat: 21 s-1 for D-fructose 1,6-bisphosphate (pH 7.3, 28°C) [Mycobacterium tuberculosis]
Specific activity: 35.1 µmol/min/mg [Mycobacterium tuberculosis]
Subunits: tetramer [Mycobacterium tuberculosis]
Molecular weight: 158000 Da (gel filtration) [Mycobacterium tuberculosis]
pH optimum: 7.8 [Mycobacterium tuberculosis]
pH range: 7.3-8.5 (pH 7.3: about 70% of maximal activity, pH 8.5: about 55% of maximal activity) [Mycobacterium tuberculosis]
Cloning: subcloned in the Escherichia coli vector pT7-7. Attempts to express the enzyme with an N-terminal fusion tag yields inactive, mostly insoluble protein [Mycobacterium tuberculosis]
Purification: recombinant [Mycobacterium tuberculosis]
Names used: class II FBP aldolase [Mycobacterium tuberculosis]

Arakaki, T.L.; Pezza, J.A.; Cronin, M.A.; Hopkins, C.E.; Zimmer, D.B.; Tolan, D.R.; Allen, K.N. Structure of human brain fructose 1,6-(bis)phosphate aldolase: linking isozyme structure with function (2004), Protein Sci., 13, 3077-3084.
Organisms: Homo sapiens
Substrates and products: D-fructose 1,6-bisphosphate -> glycerone phosphate + D-glyceraldehyde 3-phosphate; D-Fructose 1-phosphate -> Glycerone phosphate + D-glyceraldehyde
KM: 0.0107 mM for D-fructose 1,6-bisphosphate; 16 mM for D-Fructose 1-phosphate
kcat: 2.8 s-1 for D-Fructose 1-phosphate; 5.2 s-1 for D-fructose 1,6-bisphosphate
Source tissue: brain
Crystal structure: hanging drop vapor diffusion method, structure is solved at 3.0 A resolution
Names used: aldolase C

Anderson, L.E.; Ringenberg, M.R.; Brown, V.K.; Carol, A.A. Both chloroplastic and cytosolic phosphofructoaldolase isozymes are present in the pea leaf nucleus (2005), Protoplasma, 225, 235-242.
Organisms: Pisum sativum
Protein: L. var. Littel Marvel
Localisation: nucleus (both chloroplastic and cytosolic phosphofructoaldolase isozymes are present in the pea leaf nucleus)
Source tissue: leaf

Lee, J.H.; Bae, J.; Kim, D.; Choi, Y.; Im, Y.J.; Koh, S.; Kim, J.S.; Kim, M.K.; Kang, G.B.; Hong, S.I.; Lee, D.S.; Eom, S.H. Stereoselectivity of fructose-1,6-bisphosphate aldolase in Thermus caldophilus (2006), Biochem. Biophys. Res. Commun., 347, 616-625.
Organisms: Thermus caldophilus, Thermus caldophilus GK24
Protein: fba (Q703I2) [Thermus caldophilus, Thermus caldophilus GK24]
Substrates and products: D-fructose 1,6-bisphosphate <=> glycerone phosphate + D-glyceraldehyde 3-phosphate [Thermus caldophilus, Thermus caldophilus GK24]; D-glyceraldehyde 3-phosphate + glycerone phosphate -> tagatose-1,6-bisphosphate [Thermus caldophilus, Thermus caldophilus GK24]
Metals and ions: Co2+ [Thermus caldophilus]
Subunits: tetramer (x-ray crystallography) [Thermus caldophilus]
Crystal structure: hanging drop vapour diffusion method using 27% polyethylene glycol 10000, 0.1M HEPES-NaOH, at pH 7.0-7.5 [Thermus caldophilus]
Names used: FBA [Thermus caldophilus]; FBP aldolase [Thermus caldophilus]

Nandan, D.; Tran, T.; Trinh, E.; Silverman, J.M.; Lopez, M. Identification of leishmania fructose-1,6-bisphosphate aldolase as a novel activator of host macrophage Src homology 2 domain containing protein tyrosine phosphatase SHP-1 (2007), Biochem. Biophys. Res. Commun., 364, 601-607.
Organisms: Leishmania donovani, Leishmania donovani 2S, Oryctolagus cuniculus
Substrates and products: D-fructose 1,6-bisphosphate -> glycerone phosphate + D-glyceraldehyde 3-phosphate [Oryctolagus cuniculus, Leishmania donovani, Leishmania donovani 2S]
Localisation: cytosol [Leishmania donovani]
Source tissue: muscle [Oryctolagus cuniculus]; promastigote [Leishmania donovani]
Molecular weight: 40000 Da (SDS-PAGE) [Oryctolagus cuniculus]; 44000 Da (SDS-PAGE) [Leishmania donovani]
Purification: phenyl-Sepharose column chromatography [Leishmania donovani]; phenyl-Sepharose column chromatography and hydroxylapatite chromatography [Oryctolagus cuniculus]
Names used: Leishmania aldolase [Leishmania donovani]

Pezza, J.A.; Stopa, J.D.; Brunyak, E.M.; Allen, K.N.; Tolan, D.R. Thermodynamic analysis shows conformational coupling and dynamics confer substrate specificity in fructose-1,6-bisphosphate aldolase (2007), Biochemistry, 46, 13010-13018.
Organisms: Oryctolagus cuniculus
Protein: ALDOA (P00883)
Substrates and products: D-fructose 1,6-bisphosphate -> glycerone phosphate + D-glyceraldehyde 3-phosphate; D-Fructose 1-phosphate -> Glycerone phosphate + D-glyceraldehyde
Inhibitors (-): CuSO4 (0.02 mM, inactivation); o-phenanthroline (0.06 mM, inactivation)
KM: 0.0095 mM for D-fructose 1,6-bisphosphate (at 30°C); 40 mM for D-Fructose 1-phosphate (at 30°C)
kcat: 0.63 s-1 for D-Fructose 1-phosphate (at 30°C); 10.2 s-1 for D-fructose 1,6-bisphosphate (at 30°C)
Cloning: expressed in Escherichia coli
Purification: CM-Sepharose CL-6B chromatography
Names used: aldolase A

Lafrance-Vanasse, J.; Sygusch, J. Carboxy-terminus recruitment induced by substrate binding in eukaryotic fructose bis-phosphate aldolases (2007), Biochemistry, 46, 9533-9540.
Organisms: Leishmania mexicana
Protein: ald (Q9U5N6)
Substrates and products: D-fructose 1,6-bisphosphate -> glycerone phosphate + D-glyceraldehyde 3-phosphate
Inhibitors (-): D-hexitol-1,6-bisphosphate; D-mannitol-1,6-bisphosphate (competitive inhibitor)
Variants: G312A (mutation does not perturb ligand binding in the active site)
Subunits: tetramer (x-ray crystallography)
Crystal structure: vapour diffusion method using 15% polyethylene glycol 5000 MME in 20 mM sodium phosphate pH 4.0
Cloning: expressed in Escherichia coli BL21pLysS cells
Purification: nickel chelating affinity chromatography and gel filtration

Zhang, Y.M.; Liu, J.K.; Shouri, M.R.; Wong, T.Y. Characterization of a Mn-dependent fructose-1,6-bisphosphate aldolase in Deinococcus radiodurans (2006), Biometals, 19, 31-37.
Organisms: Deinococcus radiodurans
Substrates and products: D-fructose 1,6-bisphosphate -> glycerone phosphate + D-glyceraldehyde 3-phosphate
Metals and ions: Mn2+ (1 mM, the enzyme is dependent on Mn2+); not dependent on Zn2+
Activators (+): D-glucose (about 60% increase of activity)
Inhibitors (-): EDTA (0.67 mM, complete inhibition)
Localisation: cytosol
Subunits: homodimer (2 * 35000, gel filtration)
Molecular weight: 35000 Da (2 * 35000, gel filtration); 70000 Da (gel filtration)
Purification: Ni-nitrilotriacetic acid agarose column chromatography

Kakita, H.; Kamishima, H.; Inouye, K. Purification and some properties of a D-fructose-1,6-bisphosphate aldolase from the red alga, Gracilaria chorda Holmes (2006), Bot. Mar., 49, 174-181.
Organisms: Gracilariopsis chorda
Substrates and products: D-fructose 1,6-bisphosphate -> glycerone phosphate + D-glyceraldehyde 3-phosphate
Metals and ions: K+ (the enzyme is activated up to 5.5fold by the addition of 500 mM KCl); 1 mM Fe2+, Ca2+, or Mg2+ fail to recover the activity lost by 0.5 mM EDTA application and 0.5 mM cysteine and 1 mM 2-mercaptoethanol have almost no effect on the enzyme activity; Zn2+ (the EDTA-inhibited activity can be restored to 109% of the original activity by the addition of 1 mM ZnSO4)
Inhibitors (-): 2-mercaptoethanol (10 mM, 38% residual activity); EDTA (0.025 mM and above, no residual activity); glutathione (10 mM, 62% residual activity); iodoacetamide (76% residual activity at 10 mM); L-cysteine (10 mM, complete inhibition)
Specific activity: 0.123 µmol/min/mg (after 1fold purification, at 25°C); 10.7 µmol/min/mg (after 87fold purification, at 25°C)
Molecular weight: 39000 Da (SDS-PAGE); 45000 Da (SDS-PAGE)
pH optimum: 7.2
Purification: ammonium sulfate precipitation, DEAE-Toyopearl 650 S column chromatography, and TSKgel Phenyl 5PW column chromatography
Names used: D-fructose-1,6-bisphosphate aldolase; FBP aldolase

Palop, A.; Rutherford, G.C.; Marquis, R.E. Inactivation of enzymes within spores of Bacillus megaterium ATCC 19213 by hydroperoxides (1998), Can. J. Microbiol., 44, 465-470.
Organisms: Priestia megaterium
Protein: strain ATCC 19213
Substrates and products: D-fructose 1,6-bisphosphate -> glycerone phosphate + D-glyceraldehyde 3-phosphate
Inhibitors (-): hydrogen peroxide (inhibitory at 0.25%, at pH 7)
Thermal stability: 80 °C (very sensitive to moist heat at 80°C)
Names used: aldolase

Rodaki, A.; Young, T.; Brown, A.J. Effects of depleting the essential central metabolic enzyme fructose-1,6-bisphosphate aldolase on the growth and viability of Candida albicans: implications for antifungal drug target discovery (2006), Eukaryot. Cell, 5, 1371-1377.
Organisms: Candida albicans
Substrates and products: D-fructose 1,6-bisphosphate <=> glycerone phosphate + D-glyceraldehyde 3-phosphate
Variants: methionine/cysteine-conditional mutant MET3-FBA1/fba1 shows strongly reduced enzyme expression
Names used: Fba1p

Ma, W.; Wei, L.; Wang, Q.; Shi, D.; Chen, H. Increased activity of the non-regulated enzymes fructose-1,6-bisphosphate aldolase and triosephosphate isomerase in Anabaena sp. strain PCC 7120 increases photosynthetic yield (2007), J. Appl. Phycol., 19, 207-213.
Organisms: Oryza sativa
Substrates and products: dihydroxyacetone phosphate -> ?
Localisation: cytosol
Cloning: expressed in Anabaena sp. strain PCC 7120
Names used: FBA

Ertunga, N.; Colak, A.; Belduz, A.O.; Canakei, S.; Karaoglu, H.; Sandalli, C. Cloning, expression, purification and characterization of fructose-1,6-bisphosphate aldolase from Anoxybacillus gonensis G2 (2007), J. Biochem., 141, 817-825.
Organisms: Anoxybacillus gonensis, Anoxybacillus gonensis G2
Protein: fba (A1YZ23) [Anoxybacillus gonensis, Anoxybacillus gonensis G2]
Substrates and products: D-fructose 1,6-bisphosphate -> glycerone phosphate + D-glyceraldehyde 3-phosphate [Anoxybacillus gonensis, Anoxybacillus gonensis G2]
Metals and ions: Ca2+ (1 mM, 82% increase of activity) [Anoxybacillus gonensis]; Co2+ (1 mM, 63% increase of activity) [Anoxybacillus gonensis]; K+ (1 mM, 30% increase of activity) [Anoxybacillus gonensis]; Cd2+ has no effect on activity [Anoxybacillus gonensis]; Zn2+ (1 mM, 189% increase of activity) [Anoxybacillus gonensis]
Inhibitors (-): Cr3+ (1 mM, 36% decrease of activity) [Anoxybacillus gonensis]; Cu2+ (1 mM, 57% decrease of activity) [Anoxybacillus gonensis]; EDTA (1 mM, complete inhibition) [Anoxybacillus gonensis]
KM: 0.576 mM for D-fructose 1,6-bisphosphate (in 50 mM Tris-HCl buffer at pH 8.5 and 60°C) [Anoxybacillus gonensis]
Molecular weight: 30900 Da (calculated from sequence of cDNA) [Anoxybacillus gonensis]
pH optimum: 8.5 [Anoxybacillus gonensis]
Temperature optimum: 60 °C [Anoxybacillus gonensis]
Cloning: expressed in Escherichia coli BL21(DE3)pLysS cells [Anoxybacillus gonensis]
Purification: nickel affinity chromatography [Anoxybacillus gonensis]
Names used: FBP aldolase [Anoxybacillus gonensis]

St-Jean, M.; Sygusch, J. Stereospecific proton transfer by a mobile catalyst in mammalian fructose-1,6-bisphosphate aldolase (2007), J. Biol. Chem., 282, 31028-31037.
Organisms: Oryctolagus cuniculus
Protein: ALDOA (P00883)
Substrates and products: D-fructose 1,6-bisphosphate -> glycerone phosphate + D-glyceraldehyde 3-phosphate
Source tissue: muscle
Variants: K146M (mutant with severely compromised catalytic activity)
Crystal structure: in complex with dihydroxyacetone phosphate
Cloning: expressed in Escherichia coli
Names used: FBP aldolase

Galkin, A.; Kulakova, L.; Melamud, E.; Li, L.; Wu, C.; Mariano, P.; Dunaway-Mariano, D.; Nash, T.E.; Herzberg, O. Characterization, kinetics, and crystal structures of fructose-1,6-bisphosphate aldolase from the human parasite, Giardia lamblia (2007), J. Biol. Chem., 282, 4859-4867.
Organisms: Giardia intestinalis
Substrates and products: D-fructose 1,6-bisphosphate -> glycerone phosphate + D-glyceraldehyde 3-phosphate; FBPA exhibits very low activity toward D-tagatose-1,6-bisphosphate
Metals and ions: Zn2+ (dependent, the active site contains a zinc ion)
Inhibitors (-): Phosphoglycolohydroxamate
Ki: 0.0024 mM for Phosphoglycolohydroxamate (at pH 7.5 and 25°C, in the absence of Zn2+)
KM: 0.0017 mM for D-fructose 1,6-bisphosphate (at pH 7.5 and 25°C, in the absence of Zn2+)
kcat: 3.55 s-1 for D-fructose 1,6-bisphosphate (at pH 7.5 and 25°C, in the absence of Zn2+)
Source tissue: trophozoite
Variants: D83A (impaired enzyme activity)
Subunits: homodimer (x-ray crystallography)
Molecular weight: 35380 Da (calculated from amino acid sequence)
Crystal structure: hanging drop vapour diffusion method with 18-23% polyethylene glycol monomethyl ether 2000, 0.1 M Tris-HCl (pH 8.8), and 0.2 M MgCl2
Cloning: expressed in Escherichia coli strain BL21(DE3)Star
Purification: Sepharose Q chromatography, Sephacryl 100 gel filtration, and phenyl-Sepharose chromatography
Names used: FBPA